Glycerophospholipid Metabolism in Clostridioides difficile 630
Subsystem of iCN900, a genome-scale metabolic model of Clostridioides difficile 630. It holds 22 reactions and 8 genes.

1. DHRG
   Dihydroxyacetone phosphate + 3 H+ + NADH → NAD+ + Sn-glycerol-3-phosphate  (cytosol)
   Genes: gpsA

2. CG3P
   CTP + H+ + Sn-glycerol-3-phosphate → Cyclic 2,3-bisphospho-D-glycerate + Diphosphate  (cytosol)

3. CHPHD
   CDP-1,2-dihexadecanoylglycerol + Sn-glycerol-3-phosphate → CMP + Phosphatidylglycerophosphate dihexadecanoyl  (cytosol)
   Genes: pgsA

4. PGHHPD
   H2O + Phosphatidylglycerophosphate dihexadecanoyl → H+ + Phosphatidylglycerol dihexadecanoyl + Phosphate  (cytosol)

5. PGHGP
   Phosphatidylglycerol dihexadecanoyl → Glycerol + Palmitoylcardiolipin  (cytosol)
   Genes: cls or cls1

6. CTPTHD
   CDP-1,2-ditetradecanoylglycerol + Sn-glycerol-3-phosphate → CMP + Phosphatidylglycerophosphate ditetradecanoyl  (cytosol)
   Genes: pgsA

7. PTDGT
   H2O + Phosphatidylglycerophosphate ditetradecanoyl → H+ + Phosphatidylglycerol ditetradecanoyl + Phosphate  (cytosol)

8. PGTGM
   Phosphatidylglycerol ditetradecanoyl → Glycerol + Myristoylcardiolipin  (cytosol)
   Genes: cls or cls1

9. CDCPO
   CDP-1,2-dioctadecanoylglycerol + Sn-glycerol-3-phosphate → CMP + Phosphatidylglycerophosphate dioctadecanoyl  (cytosol)
   Genes: pgsA

10. PGOGO
   H2O + Phosphatidylglycerophosphate dioctadecanoyl → H+ + Phosphatidylglycerol dioctadecanoyl + Phosphate  (cytosol)

11. PGOSC
   Phosphatidylglycerol dioctadecanoyl → Glycerol + Stearoylcardiolipin  (cytosol)
   Genes: cls or cls1

12. PGHD
   Palmitoyl-CoA + Sn-glycerol-3-phosphate → CoA + 4 H+ + 1-hexadecanoyl-sn-glycerol 3-phosphate  (cytosol)
   Genes: plsX

13. MGTD
   Myristoyl-CoA + Sn-glycerol-3-phosphate → CoA + 1-tetradecanoyl-sn-glycerol 3-phosphate  (cytosol)
   Genes: plsX

14. SRGO
   Sn-glycerol-3-phosphate + Stearoyl-CoA → CoA + 1-octadecanoyl-sn-glycerol 3-phosphate  (cytosol)
   Genes: plsX

15. DHRG2
   Dihydroxyacetone phosphate + 3 H+ + NADPH → NADP+ + Sn-glycerol-3-phosphate  (cytosol)
   Genes: gpsA

16. Ethanolamine ammonia-lyase, EC 4.3.1.7
   Ethanolamine → Acetaldehyde + Ammonium  (cytosol)
   Genes: eutB and eutC

17. CDHG
   CTP + 1,2-dihexadecanoyl-sn-glycerol 3-phosphate ⇌ CDP-1,2-dihexadecanoylglycerol + Diphosphate  (cytosol)
   Genes: cdsA

18. CHLD
   CDP-1,2-dihexadecanoylglycerol + H2O → CMP + 1,2-dihexadecanoyl-sn-glycerol 3-phosphate  (cytosol)

19. CTHG
   CTP + 1,2-ditetradecanoyl-sn-glycerol 3-phosphate ⇌ CDP-1,2-ditetradecanoylglycerol + Diphosphate  (cytosol)
   Genes: cdsA

20. CTLD
   CDP-1,2-ditetradecanoylglycerol + H2O → CMP + 1,2-ditetradecanoyl-sn-glycerol 3-phosphate  (cytosol)

21. COHG
   CTP + 1,2-Diacyl-sn-glycerol dioctadecanoyl ⇌ CDP-1,2-dioctadecanoylglycerol + Diphosphate  (cytosol)
   Genes: cdsA

22. COLD
   CDP-1,2-dioctadecanoylglycerol + H2O → CMP + 1,2-Diacyl-sn-glycerol dioctadecanoyl  (cytosol)